A Summary of New Findings on the Biological Effects of Selenium in Selected Animal Species—A Critical Review.
A Summary of New Findings on the Biological Effects of Selenium in Selected Animal Species—A Critical Review. Bozena Hosnedlova, et al. Int J Mol Sci. 2017 Oct;18(10):2209. PMC5666889, F2

Biochemical and molecular biological scheme of selenium action (adapted from [,])—(A) Involvement of selenoprotein genes in the antioxidant metabolic pathway with modification of the selenium effect on the risk of carcinogenic process; (B) Spontaneous methylation of selenide to methylselenol. SEPP1—selenoprotein P gene; SEP15—selenoprotein 15 gene; TRXNRD1–2—thioredoxin reductase 1/2 genes; PRDX1–6—peroxiredoxin 1–6 genes; SELENBP1—selenium binding protein 1 gene; SOD1,2,3—superoxide dismutase 1,2,3; SOD1,2,3—superoxide dismutase 1,2,3 genes; O2—dioxygen; H2O2—hydrogen peroxide; O2−—superoxide anion; GPx1,3,4—glutathione peroxidase 1,3,4; GPx1,3,4—glutathione peroxidase 1,3,4 genes; CAT—catalase; CAT—catalase gene; NADP+—nicotinamide adenine dinucleotide phosphate; NADPH—reduced form of NADP+; TrxR – thioredoxin reductase; Trx—thioredoxin; GSH—reduced glutathione; GR—glutathione reductase; Grx—glutaredoxin; SeO32−—selenite; HSe−—hydrogen selenide ion; CH3Se—methylselenol; SAM—S-adenosylmethionine; AdoHcy—S-Adenosyl-homocysteine; Hcy—homocysteine; Met—methionine; TSP—transsulfuration pathway.

Candidate Homo sapiens genes, from OCR of the figure and alias matching: PRDX5, PRDX2, PRDX4, PRDX1, PRDX3, PRDX6, SELENBP1, SOD3, SOD1, SOD2, CAT, GPX4, GPX3, GPX1
